Text mining of the figure suggests these Homo sapiens genes: PINK1, CMM, MFN2, MFN1, OPTN

Caption: The mitophagy pathway and disruption mechanisms in hypertension
Paper: Mitophagy in Hypertensive Cardiac Hypertrophy: Mechanisms and Therapeutic Implications. Shijun Li, et al. J Clin Hypertens (Greenwich). 2025 Aug;27(8). PMC12358939, F2
Pathway figure: Mitophagy in Hypertensive Cardiac Hypertrophy: Mechanisms and Therapeutic Implications
